TRAFs (TNF receptor associated factors)
Signalling relations curated in SPIKE. Organism: Homo sapiens.
a group of six closely related TRAF proteins, which serve as adapter molecules, coupling the TNF receptor (TNFR) superfamily to intracellular signaling events

Family with members: TRAF1, TRAF5, TRAF2, TRAF4, TRAF6, TRAF3